Text mining of the figure suggests these Homo sapiens genes: PARP1, RNF144A, PRKDC

Caption: PARP1 is essential for DNA repair through the BER pathway. PARP inhibition by olaparib results in the formation of DSBs. In HR-proficient cells, these DSBs would be repaired by the error-free HR repair pathway, resulting in cell survival. However, in cells in which HR is defective, DSBs can be repaired by a more error-prone NHEJ pathway, leading to cell death. RNF144A promotes PARP1 ubiquitination and degradation, resulting in the absence of the drug target for PARP inhibitor olaparib and therefore decreased cellular sensitivity to olaparib. In addition, RNF144A could decrease PARP inhibitor sensitivity through promoting the proteasomal degradation of DNA-PK, which is a major contributor to the cytotoxicity observed in HR-deficient cells treated with PARP inhibitors. BER, base excision repair; DNA-PK, DNA-dependent protein kinase; DSB, double-strand break; HR, homologous recombination; NHEJ, non-homologous end-joining; PARP1, Poly (ADP-ribose) polymerase 1.
Paper: RBR-type E3 ubiquitin ligase RNF144A targets PARP1 for ubiquitin-dependent degradation and regulates PARP inhibitor sensitivity in breast cancer cells. Ye Zhang, et al. Oncotarget. 2017 Nov 7;8(55):94505-94518. PMC5706891, F6
Pathway figure: RBR-type E3 ubiquitin ligase RNF144A targets PARP1 for ubiquitin-dependent degradation and regulates PARP inhibitor sensitivity in breast cancer cells
